WASHC3 (coiled-coil domain containing 53)
Signalling relations curated in SPIKE. Organism: Homo sapiens.

Interacts with: NDC80 (Y2H) [PMID 16189514]; PTN (Y2H) [PMID 16169070]; MCRS1 (Y2H) [PMID 16189514]; GDF9 (Y2H) [PMID 16169070]; NUP62 (Y2H) [PMID 16189514]; PBXIP1 (Y2H) [PMID 16189514]; SNAP25 (Y2H) [PMID 19060904]; ABI2 (Y2H) [PMID 16189514]; OPTN (Y2H) [PMID 16189514]; LUC7L2 (Y2H) [PMID 16169070]; KRT6A (Y2H) [PMID 16189514]; LAMC1 (Y2H) [PMID 16169070]; LAMB2 (Y2H) [PMID 16169070]; HSBP1 (Y2H) [PMID 16189514]; BLOC1S6 (Y2H) [PMID 16189514]